Pathway figure: Quantitative Profiling of DNA Damage and Apoptotic Pathways in UV Damaged Cells Using PTMScan Direct.
Paper: Quantitative Profiling of DNA Damage and Apoptotic Pathways in UV Damaged Cells Using PTMScan Direct. Matthew P. Stokes, et al. Int J Mol Sci. 2013 Jan;14(1):286-307. PMC3565264
Automatic matches of the figure's words to Homo sapiens gene names (unchecked): MAX, CNTN3, PCNA, BLM, NAPA, ATR, RPA3, CHEK1, MCM6, RPA2, HP, ATM, METTL13, GAST, MCM4, TYRO3, RRAS, MET, CHEK2, MCM3, MCM8, MCM5, MCM7, PPRC1, RRAD, MCMDC2, A4GALT, RPA1, MCM9, MCM2, RADIL, RPS6KA3, MAPT

Caption: DNA Damage/Cell Cycle Reagent HeLa –/+ UV Results. (A) Quantitative data from replicate runs was mapped onto the pathway diagram from . Green proteins denote peptides that increased at least 2.5-fold with UV damage, red proteins denote decreases of at least 2.5-fold. The red box highlights stress-responsive MAP kinase proteins, and the blue box highlights core DNA damage checkpoint proteins; (B) Selected peptides derived from p38 MAPK and JNK are shown in detail with modification/cleavage site number, peptide sequence, fold change (UV: Control), maximum intensity and whether the measurement was height (H) or area (A). Green cells represent peptides that increased with UV damage at least 2.5-fold. Total and phospho-specific antibodies are available for protein names and sites shown in blue text, respectively; (C) Western blotting of the same samples used for the PTMScan Direct analysis with total and phospho-specific p38 and JNK antibodies (Cell Signaling Technology). Rab11 is included as a total protein control; (D) Selected peptides derived from the checkpoint proteins ATM, ATR, Chk1 and Chk2 are shown as in part B. “–” in the site column indicates an unmodified peptide; (E) Western blotting of the same samples used for the PTMScan Direct analysis with total and phospho-specific ATM and ATR antibodies (Cell Signaling Technology).
